IGHV3-66 (Homo sapiens): relations recorded in Comparative Toxicogenomics Database

IGHV3-66 is affected by 2,2',4,4'-Tetrabromodiphenyl ether [PMID 31675489].